SRT3025
Mus musculus, Comparative Toxicogenomics Database, MeSH C000601293

SRT3025 results in increased expression of mRNA:
- Cat, Foxo1, Hmox1 (PMID 26287518)

Interactions in context:
- SRT3025 inhibits the reaction [CSF1 protein results in increased expression of CCND1 protein] (PMID 26287518)
- SRT3025 inhibits the reaction [TNFSF11 protein results in increased acetylation of FOXO1 protein] (PMID 26287518)

Effects on cell and tissue processes:
- SRT3025 results in decreased histone H3 acetylation, in Bone Marrow, Macrophages, Cells, Cultured (PMID 26287518)
- SRT3025 results in decreased positive regulation of ATP biosynthetic process, in Bone Marrow, Macrophages, Cells, Cultured (PMID 26287518)
- SRT3025 inhibits the reaction [CSF1 protein results in increased positive regulation of cell population proliferation], in Bone Marrow, Macrophages, Cells, Cultured (PMID 26287518)
- SIRT1 protein promotes the reaction [SRT3025 results in decreased positive regulation of osteoclast differentiation], in Bone Marrow, Macrophages, Cells, Cultured (PMID 26287518)
- SRT3025 inhibits the reaction [TNFSF11 protein results in increased positive regulation of osteoclast differentiation], in Bone Marrow, Macrophages, Cells, Cultured (PMID 26287518)
- SRT3025 inhibits the reaction [TNFSF11 protein results in increased positive regulation of osteoclast differentiation], in RAW 264.7 Cells (PMID 26287518)
